PLAC8 (placenta-specific 8)
Signalling relations curated in SPIKE. Organism: Homo sapiens.

- Upstream: MYC inhibits (-) PLAC8 by transcription regulation [Rogulski 2005, PMID 16170375]
- Downstream: PLAC8 activates (+) the regulation of MDM2 by AKT1 by mrna stability, acting on AKT1 [Rogulski 2005, PMID 16170375]
- Downstream: PLAC8 activates (+) AKT1 by physical interaction [Rogulski 2005, PMID 16170375]
- Interacts with: TRIP13 (IP) [PMID 16189514]